Pathway: thiamine diphosphate biosynthesis
Organism: Burkholderia pseudomallei (strain 1710b)

Class: Cofactor biosynthesis

Member: Phosphomethylpyrimidine synthase, gene thiC (BURPS1710b_1528), UniProt Q3JU20, EC 4.1.99.17
  5-amino-1-(5-phospho-beta-D-ribosyl)imidazole + S-adenosyl-L-methionine = 4-amino-2-methyl-5-(phosphooxymethyl)pyrimidine + CO + 5'-deoxyadenosine + formate + L-methionine + 3 H(+) [RHEA:24840]
  Cofactors: [4Fe-4S] cluster
  Function: Catalyzes the synthesis of the hydroxymethylpyrimidine phosphate (HMP-P) moiety of thiamine from aminoimidazole ribotide (AIR) in a radical S-adenosyl-L-methionine (SAM)-dependent reaction.
  Evidence for the pathway: by sequence model
Member: Thiazole synthase, gene thiG (BURPS1710b_3707), UniProt Q3JMY2, EC 2.8.1.10
  [ThiS sulfur-carrier protein]-C-terminal-Gly-aminoethanethioate + 2-iminoacetate + 1-deoxy-D-xylulose 5-phosphate = [ThiS sulfur-carrier protein]-C-terminal Gly-Gly + 2-[(2R,5Z)-2-carboxy-4-methylthiazol-5(2H)-ylidene]ethyl phosphate + 2 H2O + H(+) [RHEA:26297]
  Location: Cytoplasm
  Evidence for the pathway: by sequence model

Sub-pathway: 4-methyl-5-(2-phosphoethyl)-thiazole from 5-(2-hydroxyethyl)-4-methylthiazole
Step 1 of 1: Hydroxyethylthiazole kinase, gene thiM (BURPS1710b_A0097), UniProt Q3JME7, EC 2.7.1.50
  5-(2-hydroxyethyl)-4-methylthiazole + ATP = 4-methyl-5-(2-phosphooxyethyl)-thiazole + ADP + H(+) [RHEA:24212]
  Cofactors: Mg(2+)
  Function: Catalyzes the phosphorylation of the hydroxyl group of 4-methyl-5-beta-hydroxyethylthiazole (THZ).
  Evidence for the pathway: by sequence model
